Organism: Homo sapiens
Source: miRTarBase
Content: experimentally tested microRNA to target interactions; genes are those of the organism named

Weak evidence from HITS-CLIP, PMID 19536157 (4):
PLXNA2, BSDC1, NUP98, RSL24D1

Weak evidence from HITS-CLIP, PMID 23313552 (6):
ALG1 EXOSC6 NAIF1 QDPR SUSD1 TFDP2

Weak evidence from HITS-CLIP, PMID 23824327 (20):
ABCA6 ANGPT4 ARNT CELF2 CRISPLD2 EN2 FHOD1 FOXR2 HAPLN1 HIPK3 NACC2 NLRC3 PCNP PDE7B PNMA8A SEPTIN9 SH3PXD2A SPECC1 TNFAIP8 UBN2

Weak evidence from HITS-CLIP, PMID 28735896 (1):
ZFP36L2

Weak evidence from PAR-CLIP, PMID 20371350 (8):
PRRG4, TPM3, G3BP1, ZBED3, LRRC58, SLC7A1, YWHAQ, RPP14

Weak evidence from PAR-CLIP, PMID 21572407 (5):
ZNF543, ZNF100, CIDEC, ATP5MK, KLF6

Weak evidence from PAR-CLIP, PMID 22012620 (7):
ADAM28, CEP57L1, DYRK2, MTAP, TPK1, TWNK, UGDH

Weak evidence from PAR-CLIP, PMID 22100165 (1):
BTC

Weak evidence from PAR-CLIP, PMID 23446348 (6):
DSTN MTRNR2L4 SLC16A10 SRSF2 VAV3 ZNF578

Weak evidence from PAR-CLIP, PMID 23592263 (10):
ATG2A, COX15, MYLK, RCC2, RNF168, SERINC3, TGIF1, WRN, ZBTB35, ZDHHC20

Weak evidence from PAR-CLIP, PMID 23708386 (1):
METTL24

Weak evidence from PAR-CLIP, PMID 24398324 (3):
CNOT6, PLCG2, ZNF485

Weak evidence from PAR-CLIP, PMID 26701625 (3):
CDKN1A, DAZAP2, STUM

Weak evidence from PAR-CLIP, PMID 27292025 (3):
SYNGR2, TXNIP, ZFAND4

microRNA: hsa-miR-4717-3p
